# C1b-C2b:*-*:C1c+X-C2c+X; C1c-C2c:*-*:C1b+C8y+C8y-C2b+C8y+C8y
KEGG reaction class RC00266 (atom-type changes at the reaction centre, the different atoms and the matched atoms)

Substrate-product pairs:
* 1-Chloro-2,2-bis(4'-chlorophenyl)ethylene / 1-Chloro-2,2-bis(4'-chlorophenyl)ethane

Reactions:
* 1-Chloro-2,2-bis(4'-chlorophenyl)ethylene + Reduced acceptor + 2 H+ <=> 1-Chloro-2,2-bis(4'-chlorophenyl)ethane + Acceptor (R05255)
* 1-Chloro-2,2-bis(4'-chlorophenyl)ethylene + 2 H+ + 2 e- <=> 1-Chloro-2,2-bis(4'-chlorophenyl)ethane (R05398)
